RFX4: pathway-derived functional interactions
Reactome functional interaction network. Organism: Homo sapiens.

RFX4 is acted on by [expression control] CTBP2.